Organism: Homo sapiens
Source: CellChatDB v2

Ligand -> receptor pairs (+ joins subunits):
FASLG -> FAS (secreted signaling; KEGG: hsa04060)

Ligand-side genes: FASLG (Tumor necrosis factor ligand superfamily member 6)
Receptor genes: FAS (Tumor necrosis factor receptor superfamily member 6)

Signalling family: FASLG signalling